A lipid-related gene of Macaca mulatta (LIPID MAPS Proteome Database).

Similarity: Contains TLC (TRAM/LAG1/CLN8) domain.
Subcellular Location: Nucleus
KEGG pathways: Ceramide biosynthesis; Metabolic pathways; Sphingolipid metabolism; Sphingosine biosynthesis
GO function: DNA binding (IEA); sphingosine N-acyltransferase activity (IEA)
GO process: ceramide biosynthetic process (IEA)
GO component: endoplasmic reticulum (IEA); integral component of membrane (IEA); nuclear membrane (IEA)
Domains: Homeobox domain; Homeodomain-like; Longevity assurance, LAG1/LAC1; TRAM/LAG1/CLN8 homology domain

The entry described above is LASS2, ceramide synthase 2 (Macaca mulatta).